A KEGG ortholog group

Name of this ortholog: thiamine transporter
KEGG ortholog K28079
Symbol: THI9
